MNXR157869: Transport of GlyHisAsn, Extracellular

Reaction: PMF (MNXM01) [side 1] + Glycyl-Histidyl-Asparagine (MNXM744723) [side 1] = PMF (MNXM01) [side 2] + Glycyl-Histidyl-Asparagine (MNXM744723) [side 2]
Mass and charge balanced. Transport between compartments.
Compounds:
- PMF (MNXM01; mnx:PMF), H, charge 1, SMILES [H+]
- Glycyl-Histidyl-Asparagine (MNXM744723; biggM:glyhisasn), C12H18N6O5, charge 0, SMILES NCC(=O)N[C@@H](CC1=CNC=N1)C(=O)N[C@H](CC(N)=O)C(=O)O

The same reaction in each source database:
- BiGG GLYHISASNt (Transport of GlyHisAsn, Extracellular): H+ [cytosol] + Glycyl-Histidyl-Asparagine [cytosol] = H+ [extracellular] + Glycyl-Histidyl-Asparagine [extracellular]
- VMH GLYHISASNt: h [extracellular] + Glycyl-Histidyl-Asparagine [extracellular] => h [cytosol] + Glycyl-Histidyl-Asparagine [cytosol]
